Curated chemical-gene interactions, Comparative Toxicogenomics Database
Organism: Rattus norvegicus

The compound results in decreased activity of protein:
- Pygl (PMID 6423625)

Compound: 2,5-anhydromannitol 1-phosphate (MeSH C040222)
